EC 4.4.1.13: cysteine-S-conjugate beta-lyase (BRENDA) (part 3 of 5)
Reaction: an L-cysteine-S-conjugate + H2O = a thiol + NH3 + pyruvate

Cooper, A.J.; Pinto, J.T. Aminotransferase, L-amino acid oxidase and beta-lyase reactions involving L-cysteine S-conjugates found in allium extracts. Relevance to biological activity? (2005), Biochem. Pharmacol., 69, 209-220.
Organisms: Rattus norvegicus
Natural substrates and products: RS-CH2-CH(NH3+)COO- + H2O => RSH + NH3 + pyruvate
Substrates and products: no reaction with S-benzothiazolyl-L-cysteine; S-(1,1,2,2-tetrafluoroethyl)-L-cysteine + H2O => NH3 + pyruvate + 1,1,2,2-tetrafluoroethanethiol; S-allyl-L-cysteine + H2O => NH3 + pyruvate + prop-2-ene-1-thiol; S-allylmercapto-L-cysteine + H2O => NH3 + pyruvate + allyl hydrodisulfide; S-methylmercapto-L-cysteine + H2O => NH3 + pyruvate + methanethiol; S-penta-1,3-dienylmercapto-L-cysteine + H2O => NH3 + pyruvate + penta-1,3-dien-1-yl hydrodisulfide; S-propylmercapto-L-cysteine + H2O => NH3 + pyruvate + propyl hydrodisulfide
Localisation: cytosol
Source tissue: kidney
Application: medicine (several cysteine S-conjugates that occur in extracts of garlic and other plants of the Allium family possess anti-oxidant properties and are promising anti-cancer agents)
Names used: glutamine transaminase K; GTK

Bertoldi, M.; Cellini, B.; Laurents, D.V.; Borri Voltattorni, C. Folding pathway of the pyridoxal 5'-phosphate C-S lyase MalY from Escherichia coli (2005), Biochem. J., 389, 885-898.
Organisms: Escherichia coli
Cofactors: pyridoxal 5'-phosphate the coenzyme strongly increases the protein stability. It is essential for the step involving dissociation of dimer into monomers and is not required for refolding of single monomers, but it is necessary to attain the native dimeric structure critical for the biological activities of MalY
Stability: the coenzyme strongly increases the protein stability. It is essential for the step involving dissociation of dimer into monomers and is not required for refolding of single monomers, but it is necessary to attain the native dimeric structure critical for the biological activities of MalY
Renaturation: urea-induced unfolding, unfolding proceeds in at least three stages.The first transition, occurring between 0 and 1 M urea, gives rise to a partially active dimeric species that binds pyridoxal 5'-phosphate. The second equilibrium transition involving dimer dissociation, release of pyridoxal 5'-phosphate and loss of lyase activity leads to the formation of a monomeric equilibrium intermediate. It is a partially unfolded molecule that retains most of the native-state secondary structure, binds significant amounts of 8-anilino-1-naphthalenesulfonic acid (a probe for exposed hydro-phobic surfaces) and tends to self-associate. The self-associated aggregates predominate at urea concentrations of 2–4 M for holoMalY. The third step represents the complete unfolding of the enzyme. Both holo-and apo-MalY can be successfully refolded into the active enzyme with an 85% yield. Large misfolded soluble aggregates cannot be refolded and can be responsible for the incomplete reactivation
Names used: MalY

Arai, R.; Nishimoto, M.; Toyama, M.; Terada, T.; Kuramitsu, S.; Shirouzu, M.; Yokoyama, S. Conserved protein TTHA1554 from Thermus thermophilus HB8 binds to glutamine synthetase and cystathionine beta-lyase (2005), Biochim. Biophys. Acta, 1750, 40-47.
Organisms: Thermus thermophilus HB8
Substrates and products: cystathionine + H2O -> L-homocysteine + NH3 + pyruvate; L-cystine + H2O -> pyruvate + NH3 + L-thiocysteine; S-methylcysteine + H2O -> ?
Cofactors: pyridoxal 5'-phosphate (dependent on)
Activators (+): TTHA1554 (when an 8fold excess of TTHA1554 is added to TTHA1620, the cystathionine beta-lyase activity of TTHA1620 increases approximately 2fold)
Names used: TTHA1620

Auger, S.; Gomez, M.P.; Danchin, A.; Martin-Verstraete, I. The PatB protein of Bacillus subtilis is a C-S-lyase (2005), Biochimie, 87, 231-238.
Organisms: Bacillus subtilis
Substrates and products: cystathionine + H2O -> L-homocysteine + NH3 + pyruvate
KM: 1.62 mM for cystathionine (pH 9.0, 30°C)
Cloning: overexpression in Escherichia coli CAG18475
Names used: PatB protein

Ejim, L.J.; D'Costa, V.M.; Elowe, N.H.; Loredo-Osti, J.C.; Malo, D.; Wright, G.D. Cystathionine beta-lyase is important for virulence of Salmonella enterica serovar Typhimurium (2004), Infect. Immun., 72, 3310-3314.
Organisms: Salmonella enterica
Protein: serovar typhimurium
Natural substrates and products: the enzyme catalyzes the penultimate step in methionine biosynthesis. The enzyme is important for bacterial virulence
Substrates and products: cystathionine + H2O -> L-homocysteine + NH3 + pyruvate
Inhibitors (-): the enzyme is not inhibited by pyridamine antimicrobial agents (pyrimethanil, cyprodinil or mepanipyrim)
KM: 0.38 mM for cystathionine
kcat: 1.5 s-1 for cystathionine
Application: medicine (the enzyme is important for bacterial virulence and is therefor a potential target for antibacterial drug development)

Lee, W.J.; Banavara, D.S.; Hughes, J.E.; Christiansen, J.K.; Steele, J.L.; Broadbent, J.R.; Rankin, S.A. Role of cystathionine beta-lyase in catabolism of amino acids to sulfur volatiles by genetic variants of Lactobacillus helveticus CNRZ 32 (2007), Appl. Environ. Microbiol., 73, 3034-3039.
Organisms: Lactobacillus helveticus
Substrates and products: L-cystathionine -> L-homocysteine + pyruvate + NH4+; L-methionine -> methanethiol + (2S)-2-aminobutanoic acid
Cofactors: pyridoxal 5'-phosphate
Cloning: expression in Escherichia coli
Names used: cystathionine beta-lyase

Zhang, L.; Cooper, A.J.; Krasnikov, B.F.; Xu, H.; Bubber, P.; Pinto, J.T.; Gibson, G.E.; Hanigan, M.H. Cisplatin-induced toxicity is associated with platinum deposition in mouse kidney mitochondria in vivo and with selective inactivation of the alpha-ketoglutarate dehydrogenase complex in LLC-PK1 cells (2006), Biochemistry, 45, 8959-8971.
Organisms: Mus musculus, Rattus norvegicus
Substrates and products: (H2N)2Pt(Cl)SCH2CH(NH3+)CO2- + H2O -> CH3C(O)CO2- + NH4+ + (NH2)2Pt(Cl)SH [Mus musculus, Rattus norvegicus]; S-(1,1,2,2-tetrafluoroethyl)-L-cysteine -> ? [Mus musculus]; S-(1,2-dichlorovinyl)-L-cysteine -> ? [Mus musculus]
Cofactors: pyridoxal 5'-phosphate [Mus musculus, Rattus norvegicus]
Inhibitors (-): aminooxyacetic acid [Mus musculus, Rattus norvegicus]
Specific activity: 25 µmol/min/mg [Rattus norvegicus]
Localisation: cytosol [Mus musculus]; microsome [Mus musculus]; mitochondrion [Mus musculus, Rattus norvegicus]
Source tissue: kidney [Mus musculus]; liver [Rattus norvegicus]
Names used: cysteine S-conjugate beta-lyase [Mus musculus, Rattus norvegicus]

Campanini, B.; Schiaretti, F.; Abbruzzetti, S.; Kessler, D.; Mozzarelli, A. Sulfur mobilization in cyanobacteria: the catalytic mechanism of L-cystine C-S lyase (C-DES) from synechocystis (2006), J. Biol. Chem., 281, 38769-38780.
Organisms: Synechocystis sp. PCC 6714
Substrates and products: L-cystine + H2O -> L-thiocysteine + pyruvate + NH3; L-cystine + H2O -> L-thiocysteine + pyruvate + NH3 (cystine is preferred over cysteine as substrate)
Cofactors: pyridoxal 5'-phosphate (bound by Lys-223 in the active site)
KM: 1 mM for cystine (estimated from steady-state measurements)
Subunits: homodimer
Storage: -80°C, 10 mM MOPS buffer, pH 6.5
Names used: L-cystine C-S lyase

Ejim, L.J.; Blanchard, J.E.; Koteva, K.P.; Sumerfield, R.; Elowe, N.H.; Chechetto, J.D.; Brown, E.D.; Junop, M.S.; Wright, G.D. Inhibitors of bacterial cystathionine beta-lyase: leads for new antimicrobial agents and probes of enzyme structure and function (2007), J. Med. Chem., 50, 755-764.
Organisms: Escherichia coli, Salmonella enterica
Protein: metC (P06721) [Escherichia coli]
Substrates and products: L-cystathionine -> L-homocysteine + pyruvate + NH4+ [Salmonella enterica, Escherichia coli]
Cofactors: pyridoxal 5'-phosphate [Salmonella enterica, Escherichia coli]
Inhibitors (-): 1-(4-chlorophenyl)-3-[4-(6-methyl-1,3-benzothiazol-2-yl)phenyl]urea (reversible inhibition) [Escherichia coli]; 1-[3-(3,4-dichlorophenyl)isoxazol-5-yl]-2-[(4-thiophen-2-ylpyrimidin-2-yl)sulfanyl]ethanone (reversible inhibition) [Escherichia coli]; 2,3,5-trifluoro-N-(2-hydrazino-2-oxoethyl)-4-methoxybenzamide (only poor inhibitor) [Escherichia coli]; 2-bromobenzyl (9Z)-9-(hydroxyimino)-2,7-dinitro-9H-fluorene-4-carboxylate (hydrolysis of the oxime to generate hydroxylamine in situ that interacted with the PLP cofactor) [Escherichia coli]; 3,3,3-trifluoro-N-(2-methylphenyl)-2-(trifluoromethyl)propanamide (reversible inhibition) [Escherichia coli]; 3,4-dichlorobenzenesulfonohydrazide (known to interact with the cofactor of PLP enzymes) [Escherichia coli]; 3,5-diamino-N-(2-hydrazino-2-oxoethyl)benzamide [Escherichia coli]; 3-amino-N-(2-hydrazino-2-oxoethyl)naphthalene-2-carboxamide (only poor inhibitor) [Escherichia coli]; 4-chloro-N-[4-(6-methyl-1,3-benzothiazol-2-yl)phenyl]benzamide (reversible inhibition) [Escherichia coli]; 4-methylbenzenesulfonohydrazide (known to interact with the cofactor of PLP enzymes) [Escherichia coli]; 5-aminonaphthalene-1-sulfonohydrazide (known to interact with the cofactor of PLP enzymes) [Escherichia coli]; 5-chlorothiophene-2-sulfonohydrazide (known to interact with the cofactor of PLP enzymes) [Escherichia coli]; 5-pyridin-2-ylthiophene-2-sulfonohydrazide (known to interact with the cofactor of PLP enzymes) [Escherichia coli]; diphenyl 9-(dicyanomethylidene)-4,5-dinitro-9H-fluorene-2,7-disulfonate (reversible inhibition) [Escherichia coli]; N-(2-hydrazino-2-oxoethyl)-2,6-dimethoxybenzamide [Escherichia coli]; N-(2-hydrazino-2-oxoethyl)-2-(trifluoromethyl)benzamide [Escherichia coli]; N-(2-hydrazino-2-oxoethyl)-2-naphthalen-1-ylacetamide [Escherichia coli]; N-(2-hydrazino-2-oxoethyl)-2-nitrobenzamide (known to interact with the cofactor of PLP enzymes) [Escherichia coli]; N-(2-hydrazino-2-oxoethyl)-3,5-dinitrobenzamide [Escherichia coli]; N-(2-hydrazino-2-oxoethyl)-3-(trifluoromethyl)benzamide [Escherichia coli]; N-(2-hydrazino-2-oxoethyl)-4-(trifluoromethyl)benzamide [Escherichia coli]; N-(2-hydrazino-2-oxoethyl)-4-nitrobenzamide [Escherichia coli]; N-[4-(hydrazinosulfonyl)benzyl]acetamide (known to interact with the cofactor of PLP enzymes) [Escherichia coli]
IC50: 0.000079 mM for N-(2-hydrazino-2-oxoethyl)-2-(trifluoromethyl)benzamide (pH 8.5, 22°C) [Escherichia coli]; 0.00028 mM for 3,3,3-trifluoro-N-(2-methylphenyl)-2-(trifluoromethyl)propanamide (pH 8.5, 22°C) [Escherichia coli]; 0.00053 mM for 2-bromobenzyl (9Z)-9-(hydroxyimino)-2,7-dinitro-9H-fluorene-4-carboxylate (pH 8.5, 22°C) [Escherichia coli]; 0.00065 mM for 2,3,5-trifluoro-N-(2-hydrazino-2-oxoethyl)-4-methoxybenzamide (pH 8.5, 22°C) [Escherichia coli]; 0.0018 mM for 4-methylbenzenesulfonohydrazide (pH 8.5, 22°C) [Escherichia coli]; 0.0022 mM for 3,4-dichlorobenzenesulfonohydrazide (pH 8.5, 22°C) [Escherichia coli]; 0.0034 mM for 5-pyridin-2-ylthiophene-2-sulfonohydrazide (pH 8.5, 22°C) [Escherichia coli]; 0.0045 mM for N-(2-hydrazino-2-oxoethyl)-2-nitrobenzamide (pH 8.5, 22°C) [Escherichia coli]; 0.0059 mM for N-(2-hydrazino-2-oxoethyl)-3,5-dinitrobenzamide (pH 8.5, 22°C) [Escherichia coli]; 0.006 mM for 5-aminonaphthalene-1-sulfonohydrazide (pH 8.5, 22°C) [Escherichia coli]; 0.009 mM for diphenyl 9-(dicyanomethylidene)-4,5-dinitro-9H-fluorene-2,7-disulfonate (pH 8.5, 22°C) [Escherichia coli]; 0.015 mM for N-(2-hydrazino-2-oxoethyl)-4-(trifluoromethyl)benzamide (pH 8.5, 22°C) [Escherichia coli]; 0.016 mM for 1-(4-chlorophenyl)-3-[4-(6-methyl-1,3-benzothiazol-2-yl)phenyl]urea (pH 8.5, 22°C) [Escherichia coli]; 0.025 mM for N-(2-hydrazino-2-oxoethyl)-4-nitrobenzamide (pH 8.5, 22°C) [Escherichia coli]; 0.034 mM for N-[4-(hydrazinosulfonyl)benzyl]acetamide (pH 8.5, 22°C) [Escherichia coli]; 0.037 mM for N-(2-hydrazino-2-oxoethyl)-3-(trifluoromethyl)benzamide (pH 8.5, 22°C) [Escherichia coli]; 0.06 mM for N-(2-hydrazino-2-oxoethyl)-2,6-dimethoxybenzamide (pH 8.5, 22°C) [Escherichia coli]; 0.082 mM for 3,5-diamino-N-(2-hydrazino-2-oxoethyl)benzamide (pH 8.5, 22°C) [Escherichia coli]; 0.2 mM for 4-chloro-N-[4-(6-methyl-1,3-benzothiazol-2-yl)phenyl]benzamide (pH 8.5, 22°C) [Escherichia coli]; 0.5 mM for N-(2-hydrazino-2-oxoethyl)-2-naphthalen-1-ylacetamide (pH 8.5, 22°C) [Escherichia coli]; 0.56 mM for 3-amino-N-(2-hydrazino-2-oxoethyl)naphthalene-2-carboxamide (pH 8.5, 22°C) [Escherichia coli]
Subunits: tetramer (four equivalent active sites exist within the tetramer) [Escherichia coli]
Crystal structure: cocrystallization with inhibitor N-(2-hydrazino-2-oxoethyl)-2-nitrobenzamide as well as with N-(2-hydrazino-2-oxoethyl)-2,6-dimethoxybenzamide [Escherichia coli]
Names used: cystathionine beta-lyase [Salmonella enterica, Escherichia coli]

Swiegers, J.H.; Capone, D.L.; Pardon, K.H.; Elsey, G.M.; Sefton, M.A.; Francis, I.L.; Pretorius, I.S. Engineering volatile thiol release in Saccharomyces cerevisiae for improved wine aroma (2007), Yeast, 24, 561-574.
Organisms: Escherichia coli
Substrates and products: S-4-(4-methylpentan-2-one)-L-cysteine + H2O -> 4-mercapto-4-methylpentan-2-one + NH3 + pyruvate
Cloning: overexpression of cysteine-S-conjugate beta-lyase gene from Escherichia coli in a commercial wine yeast strain
Application: food industry (transformed wine yeast strain has a 10fold higher activity of cysteine-S-conjugate beta-lyase)
Names used: cysteine-S-conjugate beta-lyase

Cooper, A.J.; Pinto, J.T.; Krasnikov, B.F.; Niatsetskaya, Z.V.; Han, Q.; Li, J.; Vauzour, D.; Spencer, J.P. Substrate specificity of human glutamine transaminase K as an aminotransferase and as a cysteine S-conjugate beta-lyase (2008), Arch. Biochem. Biophys., 474, 72-81.
Organisms: Homo sapiens
Substrates and products: 5-S-L-cysteinyldopamine -> pyruvate + ? (slow beta-elimination reaction); benzothiazolyl-L-cysteine -> ?; beta-chloro-DL-alanine -> ?; beta-lyase reactions with S-(1,1,2,2-tetrafluoroethyl)-L-cysteine, S-(1,2-dichlorovinyl)-L-cysteine, and Se-methyl-L-selenocysteine are more favorable than the GTK-catalyzed aminotransferase reactions with these amino acids; no reaction with 5-S-L-cysteinyl-L-DOPA; RSH-CH2-CH(NH3+)COO- + H2O -> RSH + NH3 + pyruvate; S-(1,1,2,2-tetrafluoroethyl)-L-cysteine -> NH3 + pyruvate + 1,1,2,2-tetrafluoroethanethiol; S-(1,2-dichlorovinyl)-L-cysteine -> ?; Se-methyl-L-selenocysteine -> ?
Cofactors: pyridoxal 5'-phosphate
Source tissue: kidney
Names used: beta-lyase; glutamine transaminase K (exhibits broad specificity both as an aminotransferase and as a cysteine S-conjugate beta-lyase); GTK

Han, Q.; Gao, Y.G.; Robinson, H.; Li, J. Structural insight into the mechanism of substrate specificity of Aedes kynurenine aminotransferase (2008), Biochemistry, 47, 1622-1630.
Organisms: Aedes aegypti
Cofactors: pyridoxal 5'-phosphate
Subunits: homodimer (x-ray crystallography)
Crystal structure: hanging drop vapour diffusion method, with 2 M ammonium sulfate and 0.1 M Tris at pH 8.5
Cloning: expressed in a baculovirus/insect cell protein expression system
Names used: glutamine transaminase K; GTK; KAT (also is a cysteine S-conjugate beta-lyase); kynurenine aminotransferase (the enzyme is a multifunctional aminotransferase and also a cysteine S-conjugate beta-lyase)

Irmler, S.; Raboud, S.; Beisert, B.; Rauhut, D.; Berthoud, H. Cloning and characterization of two Lactobacillus casei genes encoding a cystathionine lyase (2008), Appl. Environ. Microbiol., 74, 99-106.
Organisms: Lacticaseibacillus casei
Protein: malY (A6YH85) (strain ATCC 334 and several other genotypes, overview, gene metC; malY (A6YH85): gene malY; strain ATCC 334 and several other genotypes, overview, gene malY)
Natural substrates and products: L-cystathionine + H2O -> L-homocysteine + NH3 + pyruvate; L-cysteine + H2O -> sulfide + NH3 + pyruvate; L-methionine + H2O -> methanethiol + NH3 + 2-oxobutanoate; the enzyme is implicated in the degradation of not only cystathionine but also cysteine and methionine
Substrates and products: L-cysteine + H2O -> sulfide + NH3 + pyruvate (MalY); L-serine + H2O -> hydrogen sulfide + pyruvate + NH3 (MalY); the enzyme performs a beta-elimination reaction, substrate specificity and product determination, overview; O-succinyl-L-homoserine + H2O -> 2-oxobutyrate + succinate + NH3 (MetC)
Inhibitors (-): no inhibition of MalY by NaCl; NaCl (complete inhibition of MetC at 4%)
Subunits: x * 43000, recombinant His-tagged MetC, SDS-PAGE; x * 47000, recombinant His-tagged MalY, SDS-PAGE
Molecular weight: 43000 Da (x * 43000, recombinant His-tagged MetC, SDS-PAGE); 47000 Da (x * 47000, recombinant His-tagged MalY, SDS-PAGE)
pH optimum: 6 (MalY); 9 (MetC)
pH range: 5.5-9 (MetC: 15% of maximal activity at pH 5.5, optimal activity at pH 9.0); 5.5-6.8 (MalY: 55% of maximal activity at pH 5.5, optimal activity at pH 6.0, reduced activity at pH 6.8, no activity at pH 9.0)
Temperature optimum: 37 °C (assay at)
Thermal stability: 56 °C (30 min, inactivation)
Cloning: DNA and amino acid sequence determination and analysis, expression of His-tagged MalY in Escherichia coli; DNA and amino acid sequence determination and analysis, expression of His-tagged MetC in Escherichia coli
Purification: recombinant His-tagged MalY from Escherichia coli by nickel affinity chromatography; recombinant His-tagged MetC from Escherichia coli by nickel affinity chromatography
Names used: CBL; cystathionine lyase; MalY; MetC

Townsend, D.M.; Tew, K.D.; He, L.; King, J.B.; Hanigan, M.H. Role of glutathione S-transferase Pi in cisplatin-induced nephrotoxicity (2009), Biomed. Pharmacother., 63, 79-85.
Organisms: Mus musculus
Cofactors: pyridoxal 5'-phosphate
Source tissue: proximale tubular epithelium cell line
Names used: cysteine S-conjugate beta-lyase

Troccaz, M.; Benattia, F.; Borchard, G.; Clark, A.J. Properties of recombinant Staphylococcus haemolyticus cystathionine beta-lyase (metC) and its potential role in the generation of volatile thiols in axillary malodor (2008), Chem. Biodivers., 5, 2372-2385.
Organisms: Staphylococcus haemolyticus
Protein: strains AX3 and JCSC1435, gene metC or SH2636
Natural substrates and products: L-cystathionine + H2O -> L-homocysteine + NH3 + pyruvate (penultimate step in microbial and plant methionine biosynthesis)
Substrates and products: L-cystathionine + H2O -> L-homocysteine + NH3 + pyruvate (the enzyme catalyzes the split of the a C-N and of the beta C-S bonds through a beta-elimination); L-cysteine + H2O -> sulfide + NH3 + pyruvate (very low activity); L-methionine + H2O -> methanethiol + NH3 + 2-oxobutanoate; no activity with cysteine, cysteinyl, or cysteinylglycine-S-precursors (S-[1-(2-hydroxymethyl)-1-methylbutyl]-lcysteinylglycine and S-[1-(2-hydroxymethyl)-1-methylbutyl]-l-cysteine); S-[1-(2-hydroxyethyl)-1-methylbutyl]-L-cysteine + H2O -> sulfanylhexanol + ? (very low activity); S-[1-(2-hydroxyethyl)-1-methylbutyl]-L-cysteinylglycine + H2O -> sulfanylhexanol + ? (very low activity)
Cofactors: pyridoxal 5'-phosphate (dependent on)
Inhibitors (-): ammonium sulfate (66% inhibition at 4 mM); glycine (73% inhibition at 4 mM); L-cystathionine (substrate inhibition at concentrations above 6 mM); L-methionine (40% inhibition at 6 mM); L-serine (86% inhibition at 4 mM)
KM: kinetics, overview; 1.2 mM for L-cystathionine (pH 8.0, 37°C, purified recombinant enzyme); 1.3 mM for L-cystathionine (pH 8.5, 37°C, purified recombinant enzyme)
Subunits: tetramer (4 * 46000, recombinant His-tagged enzyme, SDS-PAGE, 4 * 42700, detagged enzyme, SDS-PAGE)
Molecular weight: 42700 Da (4 * 46000, recombinant His-tagged enzyme, SDS-PAGE, 4 * 42700, detagged enzyme, SDS-PAGE); 46000 Da (4 * 46000, recombinant His-tagged enzyme, SDS-PAGE, 4 * 42700, detagged enzyme, SDS-PAGE); 170000 Da (recombinant enzyme, gel filtration)
pH optimum: 5.5 (reaction with methionine); 8.5 (reaction with L-cystathionine)
Temperature optimum: 37 °C
Stability: addition of 15% glycerol extends the enzymatic lifetime to several days and permitted freezing of the preparation at -20°C
Cloning: gene metC or SH2636, phylogenetic tree and analysis, cloning from strains AX3 and CSC1435, expression of His-tagged enzyme in Escherichia coli strain BL21
Purification: recombinant His-tagged enzyme from Escherichia coli strain BL21 by nickel affinity chromatography
Names used: beta-cystathionase; CBL; the enzyme belongs to the large family of cysteine-S-conjugate beta-lyases

Thibon, C.; Marullo, P.; Claisse, O.; Cullin, C.; Dubourdieu, D.; Tominaga, T. Nitrogen catabolic repression controls the release of volatile thiols by Saccharomyces cerevisiae during wine fermentation (2008), FEMS Yeast Res., 8, 1076-1086.
Organisms: Saccharomyces cerevisiae
Protein: IRC7 (P43623) (gene IRC7)
Natural substrates and products: Irc7p, a putative cystathionine beta-lyase, is one of the main proteins catalyzing the 4-methyl-4-sulfanylpentan-2-one and 3-sulfanylhexan-1-ol, as aromatic compounds, release from inodorous nonvolatile cysteinylated precursors under enological conditions. The two other beta-lyases Ure2p and Gln3p mainly control the bioconversion of volatile thiols by the transcriptional regulation of the IRC7 gene through the general mechanism of nitrogen catabolic repression
Substrates and products: Irc7p is a specifically stereoselective enzyme
Names used: Irc7p

Rankin, G.O.; Hong, S.K.; Anestis, D.K.; Ball, J.G.; Valentovic, M.A. Mechanistic aspects of 4-amino-2,6-dichlorophenol-induced in vitro nephrotoxicity (2008), Toxicology, 245, 123-129.
Organisms: Rattus norvegicus
Substrates and products: RSH-CH2-CH(NH3+)COO- -> RSH + NH3 + pyruvate
Cofactors: pyridoxal 5'-phosphate
Inhibitors (-): N-acetyl-L-cysteine
Source tissue: kidney
Names used: cysteine conjugate beta-lyase

Farsi, A.; Lodha, P.H.; Skanes, J.E.; Los, H.; Kalidindi, N.; Aitken, S.M. Interconversion of a pair of active-site residues in Escherichia coli cystathionine gamma-synthase, E. coli cystathionine beta-lyase, and Saccharomyces cerevisiae cystathionine gamma-lyase and development of tools for the investigation of their mechanisms (2009), Biochem. Cell Biol., 87, 445-457.
Organisms: Escherichia coli
Substrates and products: L-cystathionine + H2O -> L-homocysteine + NH3 + pyruvate
Cofactors: pyridoxal 5'-phosphate
Variants: F55D (the mutant shows 74fold reduced catalytic efficiency compared to the wild type enzyme); F55D/Y338E (the mutant shows 58000fold reduced catalytic efficiency compared to the wild type enzyme); Y338E (the mutant shows 2850fold reduced catalytic efficiency compared to the wild type enzyme)
Cloning: mutant enzymes are expressed in Escherichia coli KS1000 cells
Purification: ammonium sulfate precipitation, Toyopearl butyl-650M resin column chromatography, and DEAE column chromatography (untagged enzyme), or Ni-NTA column chromatography (His-tagged enzyme)
Names used: CBL

Cooper, A.J.; Krasnikov, B.F.; Niatsetskaya, Z.V.; Pinto, J.T.; Callery, P.S.; Villar, M.T.; Artigues, A.; Bruschi, S.A. Cysteine S-conjugate beta-lyases: important roles in the metabolism of naturally occurring sulfur and selenium-containing compounds, xenobiotics and anticancer agents (2011), Amino Acids, 41, 7-27.
Organisms: Rattus norvegicus
Natural substrates and products: cysteine S-conjugate beta-lyases catalyze beta-elimination reactions with cysteine S-conjugates that possess a good leaving group in the beta-position. The end products are aminoacrylate and a sulfur-containing fragment. The aminoacrylate tautomerizes and hydrolyzes to pyruvate and ammonia.
Substrates and products: (S)-1,1,2,2-tetrafluoroethyl-L-cysteine + H2O -> ? + NH3 + pyruvate; RS-CH2-CH(NH3+)COO- + H2O -> RSH + NH3 + pyruvate; S-1,2-dichlorovinyl-L-cysteine + H2O -> dichlorovinyl mercaptane + NH3 + pyruvate
Cofactors: pyridoxal 5'-phosphate (pyridoxal 5'-phosphate-containing enzyme)
Activators (+): alpha-keto-gamma-methiolbutyrate
Localisation: cytosol; mitochondrion
Source tissue: kidney; liver
Molecular weight: 93000 Da (enzyme from rat kidney mitochondrion, most of the activity is present in the low-molecular weight fraction, gel filtration); 200000 Da (enzyme from rat kidney mitochondrion, some activity is present in the high-molecular weight fraction, gel filtration); 330000 Da (enzyme from rat kidney cytosol, gel filtration)
Names used: cysteine S-conjugate beta-lyase

Barshteyn, N.; Elfarra, A.A. Cysteine conjugate beta-lyase activity of rat erythrocytes and formation of beta-lyase-derived globin monoadducts and cross-links after in vitro exposure of erythrocytes to S-(1,2-dichlorovinyl)-L-cysteine (2009), Chem. Res. Toxicol., 22, 1351-1358.
Organisms: Rattus norvegicus
Substrates and products: (S)-2-benzothiazolyl-L-cysteine + H2O -> pyruvate + NH3 + 2-mercaptobenzothiazole; S-1,2-dichlorovinyl-L-cysteine + H2O -> pyruvate + NH3 + dichlorovinyl mercaptane
Cofactors: pyridoxal 5'-phosphate
Source tissue: erythrocyte
Names used: cysteine conjugate beta-lyase

Irmler, S.; Schäfer, H.; Beisert, B.; Rauhut, D.; Berthoud, H. Identification and characterization of a strain-dependent cystathionine beta/gamma-lyase in Lactobacillus casei potentially involved in cysteine biosynthesis (2009), FEMS Microbiol. Lett., 295, 67-76.
Organisms: Lacticaseibacillus casei
Protein: ctl1 (B3TNN8), ctl2 (B3TNN9) (ctl1 (B3TNN8): cystathionine beta- and gamma-lyase Ctl1; strain ATCC 334; ctl2 (B3TNN9): cystathionine beta- and gamma-lyase Ctl2; strain ATCC 334)
Substrates and products: DL-homocysteine + H2O -> hydrogen sulfide + 2-oxobutyrate + ? (Ctl1 degrades DL-homocysteine at pH 5.5, while no activity is detected at pH 6.8 or 9.0); DL-homocysteine + H2O -> hydrogen sulfide + 2-oxobutyrate + ? (Ctl2 degrades DL-homocysteine at pH 5.5, while no activity is detected at pH 6.8 or 9.0); L-cystathionine + H2O -> L-homocysteine + NH3 + pyruvate (recombinant Ctl1 shows high activity toward the degradation of L-cystathionine); L-cystathionine + H2O -> L-homocysteine + NH3 + pyruvate (recombinant Ctl2 shows high activity toward the degradation of L-cystathionine); L-cysteine + H2O -> hydrogen sulfide + pyruvate + ? (Ctl1 degrades L-cysteine at pH 5.5, while no activity is detected at pH 6.8 or 9.0); L-cysteine + H2O -> hydrogen sulfide + pyruvate + ? (Ctl2 degrades L-cysteine at pH 5.5, while no activity is detected at pH 6.8 or 9.0); L-methionine + H2O + ? -> methanethiol + dimethyl disulfide + dimethyl trisulfide + 2-oxobutyrate + ? (Ctl1 degrades L-methionine at pH 5.5, while no activity is detected at pH 6.8 or 9.0); L-methionine + H2O + ? -> methanethiol + dimethyl disulfide + dimethyl trisulfide + 2-oxobutyrate + ? (Ctl2 degrades L-methionine at pH 5.5, while no activity is detected at pH 6.8 or 9.0)
Cofactors: pyridoxal 5'-phosphate
Activators (+): NaCl (NaCl considerably enhances the reaction rate at pH 6.8)
Inhibitors (-): NaCl (in the presence of 4% (w/v) NaCl the reaction rate of Ctl1 is decreased to 40% of the original rate at pH 5.5; in the presence of 4% (w/v) NaCl the reaction rate of Ctl2 is decreased to 40% of the original rate at pH 5.5)
KM: 0.3 mM for L-cysteine (Ctl2, at pH 5.5 and 37°C); 0.33 mM for L-cystathionine (Ctl2, in sodium phosphate buffer, at pH 5.5 and 37°C); 0.35 mM for L-cystathionine (Ctl1, in sodium phosphate buffer, at pH 5.5 and 37°C); 0.37 mM for L-cystathionine (Ctl1, in sodium phosphate buffer, at pH 6.8 and 37°C); 0.41 mM for L-cystathionine (Ctl2, in sodium phosphate buffer, at pH 6.8 and 37°C); 1 mM for L-cysteine (Ctl1, at pH 5.5 and 37°C); 1 mM for DL-homocysteine (Ctl2, at pH 5.5 and 37°C); 1.4 mM for DL-homocysteine (Ctl1, at pH 5.5 and 37°C); 32.8 mM for L-methionine (Ctl1, at pH 5.5 and 37°C); 34.2 mM for L-methionine (Ctl2, at pH 5.5 and 37°C)
pH optimum: 5.5
pH stability: 6.8-9 (at pH 6.8 Ctl1 still exhibits high cystathionine lyase activity, no cystathionine lyase activity is detected at pH 9.0); 6.8-9 (at pH 6.8 cystathionine lyase activity of Ctl2 is strongly reduced, no cystathionine lyase activity is detected at pH 9.0)
Thermal stability: 42-57 °C (Ctl1 does not lose activity after incubation at 42°C for 30 min, but activity is lost at 57°C); 42-57 °C (Ctl2 does not lose activity after incubation at 42°C for 30 min, but activity is lost at 57°C)
Cloning: expressed in Escherichia coli BL21(DE3) cells
Purification: Ni2+ affinity column chromatography
Names used: CBL; Ctl1; Ctl2; cystathionine beta/gamma-lyase

Schwiertz, A.; Deubel, S.; Birringer, M. Bioactivation of selenocysteine derivatives by beta-lyases present in common gastrointestinal bacterial species (2009), Int. J. Vitam. Nutr. Res., 78, 169-174.
Organisms: Enterococcus faecalis, Enterococcus faecalis IFM, Enterococcus faecium, Enterococcus faecium IFM, Phocaeicola vulgatus, Phocaeicola vulgatus IFM, Parabacteroides distasonis
Protein: strain DSM 20701 [Parabacteroides distasonis]
Substrates and products: (S)-methylcysteine + H2O -> methanethiol + pyruvate + NH3 [Enterococcus faecalis, Enterococcus faecium, Parabacteroides distasonis, Phocaeicola vulgatus, Enterococcus faecalis IFM, Enterococcus faecium IFM, Phocaeicola vulgatus IFM]; Se-4-methoxybenzylselenocysteine + H2O -> HSe(4-(CH3O)C6H4CH2) + pyruvate + NH3 [Enterococcus faecalis, Enterococcus faecium, Parabacteroides distasonis, Phocaeicola vulgatus, Enterococcus faecalis IFM, Enterococcus faecium IFM, Phocaeicola vulgatus IFM]; Se-methylselenocysteine + H2O -> HSe(CH3) + pyruvate + NH3 [Enterococcus faecalis, Enterococcus faecium, Parabacteroides distasonis, Phocaeicola vulgatus, Enterococcus faecalis IFM, Enterococcus faecium IFM, Phocaeicola vulgatus IFM]
Cofactors: pyridoxal 5'-phosphate [Enterococcus faecalis, Enterococcus faecium, Parabacteroides distasonis, Phocaeicola vulgatus]

Lodha, P.H.; Jaworski, A.F.; Aitken, S.M. Characterization of site-directed mutants of residues R58, R59, D116, W340 and R372 in the active site of E. coli cystathionine beta-lyase (2010), Protein Sci., 19, 383-391.
Organisms: Escherichia coli
Substrates and products: L-cystathionine + H2O -> L-homocysteine + NH3 + pyruvate
Cofactors: pyridoxal 5'-phosphate
Inhibitors (-): aminoethoxyvinylglycine; N-hydrazinocarbonylmethyl-2-nitrobenzamide; N-hydrazinocarbonylmethyl-2-trifluoromethylbenzamide
Ki: 0.0019 mM for aminoethoxyvinylglycine (wild type enzyme, at 25°C); 0.0027 mM for aminoethoxyvinylglycine (mutant enzyme D116N, at 25°C); 0.0027 mM for aminoethoxyvinylglycine (mutant enzyme R59A, at 25°C); 0.0039 mM for aminoethoxyvinylglycine (mutant enzyme D116A, at 25°C); 0.006 mM for aminoethoxyvinylglycine (mutant enzyme R58A, at 25°C); 0.012 mM for aminoethoxyvinylglycine (mutant enzyme R59K, at 25°C); 0.04 mM for aminoethoxyvinylglycine (mutant enzyme W340F, at 25°C); 0.055 mM for aminoethoxyvinylglycine (mutant enzyme R58K, at 25°C); 9.1 mM for aminoethoxyvinylglycine (mutant enzyme R372K, at 25°C)
IC50: 0.00134 mM for aminoethoxyvinylglycine (mutant enzyme R59A, at 25°C); 0.0017 mM for aminoethoxyvinylglycine (wild type enzyme, at 25°C); 0.00174 mM for aminoethoxyvinylglycine (mutant enzyme R58A, at 25°C); 0.0026 mM for aminoethoxyvinylglycine (mutant enzyme D116A, at 25°C); 0.0033 mM for aminoethoxyvinylglycine (mutant enzyme D116N, at 25°C); 0.0046 mM for aminoethoxyvinylglycine (mutant enzyme R59K, at 25°C); 0.023 mM for aminoethoxyvinylglycine (mutant enzyme R58K, at 25°C); 0.043 mM for aminoethoxyvinylglycine (mutant enzyme W340F, at 25°C); 3.5 mM for aminoethoxyvinylglycine (mutant enzyme R372K, at 25°C)
KM: 0.18 mM for L-cystathionine (wild type enzyme, at 25°C); 0.55 mM for L-cystathionine (mutant enzyme D116N, at 25°C); 0.67 mM for L-cystathionine (mutant enzyme D116A, at 25°C); 1.02 mM for L-cystathionine (mutant enzyme R59A, at 25°C); 1.35 mM for L-cystathionine (mutant enzyme W340F, at 25°C); 1.51 mM for L-cystathionine (mutant enzyme R59K, at 25°C); 5.1 mM for L-cystathionine (mutant enzyme R58A, at 25°C); 15 mM for L-cystathionine (mutant enzyme R372K, at 25°C)
kcat: 8.1 s-1 for L-cystathionine (mutant enzyme R372K, at 25°C); 9.7 s-1 for L-cystathionine (mutant enzyme R58A, at 25°C); 34.1 s-1 for L-cystathionine (wild type enzyme, at 25°C); 36.7 s-1 for L-cystathionine (mutant enzyme R59K, at 25°C); 37.9 s-1 for L-cystathionine (mutant enzyme D116N, at 25°C); 41.9 s-1 for L-cystathionine (mutant enzyme D116A, at 25°C); 45.8 s-1 for L-cystathionine (mutant enzyme R59A, at 25°C); 79 s-1 for L-cystathionine (mutant enzyme W340F, at 25°C)
kcat/KM: 0.00009 mM-1 s-1 for L-cystathionine (mutant enzyme R372A, at 25°C); 0.00023 mM-1 s-1 for L-cystathionine (mutant enzyme R372L, at 25°C); 0.385 mM-1 s-1 for L-cystathionine (mutant enzyme R58K, at 25°C); 0.55 mM-1 s-1 for L-cystathionine (mutant enzyme R372K, at 25°C); 1.92 mM-1 s-1 for L-cystathionine (mutant enzyme R58A, at 25°C); 24 mM-1 s-1 for L-cystathionine (mutant enzyme R59K, at 25°C); 45 mM-1 s-1 for L-cystathionine (mutant enzyme R59A, at 25°C); 59 mM-1 s-1 for L-cystathionine (mutant enzyme W340F, at 25°C); 62 mM-1 s-1 for L-cystathionine (mutant enzyme D116A, at 25°C); 69 mM-1 s-1 for L-cystathionine (mutant enzyme D116N, at 25°C); 190 mM-1 s-1 for L-cystathionine (wild type enzyme, at 25°C)
Variants: D116A (mutant with reduced catalytic efficiency); D116N (mutant with reduced catalytic efficiency); R372A (mutant with reduced catalytic efficiency); R372K (mutant with reduced catalytic efficiency); R372L (mutant with reduced catalytic efficiency); R58A (mutant with reduced catalytic efficiency); R58K (mutant with reduced catalytic efficiency); R59A (mutant with reduced catalytic efficiency); R59K (mutant with reduced catalytic efficiency); W340F (mutant with reduced catalytic efficiency)
Cloning: mutant enzymes are expressed in the Escherichia coli KS1000 metC:cat strain
Names used: CBL